Relations of Homo sapiens ATP5MF-PTCD1 in Comparative Toxicogenomics Database, through Pathway Commons
Gene-to-gene relations here were derived automatically, often by joining two papers through a shared chemical. They need not mean that one gene acts on the other.

ATP5MF-PTCD1 has its state changed by OGA.
ATP5MF-PTCD1 is affected by 2,2',4,4'-Tetrabromodiphenyl ether [PMID 31326446]; Bisphenol B [PMID 34186270]; acrylamide [PMID 32763439]; bisphenol A [PMID 33376534]; bisphenol F [PMID 31601247]; cisplatin [PMID 27392435]; enzyme inhibitor [PMID 23301498]; sodium arsenite [PMID 28595984].